Decrease, Sperm count
Key event 1757, AOP-Wiki

Level of organisation: Individual
Upstream events: Alkylation, DNA; Apoptosis; Decrease (loss of) fetal male germ cells
Downstream events: decreased, Fertility

Part of:
- Alkylation of DNA leading to decreased sperm count (AOP 322, as adverse outcome)
- Inhibition of CYP26B1 activity in fetal testis leading to reduced fertility (AOP 400, as key event)
- organic UV filter and its Photoproducts reproductive toxicity pathways (AOP 616, as key event)

How it works:
Sperm are produced in the seminiferous tubules of the testis through spermatogenesis (Sharma & Agarwal, 2011). Spermatogenesis begins with spermatogonial stem cells, which undergo self-renewal and generate differentiating spermatognia. Through successive mitotic divisions, differentiating spermatogonia progress through stages (A1-A4, intermediate, and B) before giving rise to primary spermatocyte, which enter meiosis I and II to produce secondary spermatocytes and haploid spermatids (de Rooij, 2017). Spermatids then differentiate into spermatozoa through spermiogenesis, a process marked by several morphological changes, including condensation and elongation of the nucleus, acrosome formation, and development of the flagellum (Nishimura & L’Hernault, 2017; Sharma & Agarwal, 2011). Spermatozoa are released into the seminiferous tubule lumen, exit the testis through the rete testis, and enter the epididymis, where sperm maturation occurs. Spermatozoa acquire motility and acrosomal function during transit through the three distinct regions of the epididymis: caput, corpus, and cauda (Sharma & Agarwal, 2011).
Sperm count refers to the number of spermatids present in the testis, or the number of spermatozoa present in semen or the cauda epididymis. Reduced sperm count describes a decrease in spermatids or spermatozoa with respect to a control or reference number. In humans, a total sperm number below 39 million per ejaculate and a sperm concentration below 16 million per ml represent the fifth percentile lower limits, based on a reference group of men whose partners conceived within 12 months (World Health Organization, 2021). Reduced sperm count can be temporary, prolonged, or permanent depending on the cause, including genetic or other intrinsic problems, or an exposure that occurred during development that impaired the stem cell pool.
The toxicological interpretation of reduced sperm count depends on the biological compartment assessed. A decrease in testicular spermatid number suggests impairment of one or more stages of spermatogenesis (Creasy & Chapin, 2013; M. L. Meistrich, 1989). However, a reduction in cauda epididymal sperm reserves may reflect impaired spermatogenesis or spermatid retention in the testis, disruption of epididymal processes such as sperm transit, maturation, and storage, or a combination of these effects (Blazak et al., 1985; Creasy & Chapin, 2013).
The timing and duration of exposure are important considerations when evaluating sperm count due to the length of spermatogenesis and the spermatogenic cycle. Exposure durations spanning multiple spermatogenic cycles may be necessary to produce detectable changes in sperm count, as toxicants that target earlier stages of spermatogenesis may only affect sperm count after the damaged cells have progressed through subsequent stages of development (Amann, 1986; Mangelsdorf et al., 2003). For epididymal sperm counts, sperm transit time through the epididymis should also be considered.

How it is measured or detected:
OECD Test Guideline 416: Two-Generation Reproduction Toxicity, and OECD Test Guideline 443: Extended One-Generation Reproductive Toxicity Study, recommend estimating sperm count by quantifying cauda epididymis sperm reserves and spermatids in the testis (OECD, 2001, 2025).
Sperm counts can be estimated from the testis, epididymis, or semen. Testicular sperm counts are generally estimated by quantifying homogenization-resistant spermatids (Amann, 1986). During spermiogenesis, spermatid nuclei become highly condensed and resistant to mechanical or biochemical breakdown. Homogenization destroys most testicular cells and nuclei except for the late-stage spermatid nuclei, which can then be quantified (Amann, 1986). Testicular sperm counts can also be used to estimate daily sperm production (DSP) by dividing the number of homogenization-resistant spermatid nuclei by the number of days they spend in the testis (Amann, 1981).
Epididymal sperm counts are most often estimated using the cauda epididymis, where sperm is stored (Seed et al., 1996). Sperm can be isolated from the cauda epididymis using various methods, including diffusion, aspiration, or homogenization (Chapin et al., 1992; Seed et al., 1996; Slott et al., 1991). In the diffusion method, small incisions are made in the cauda epididymis to allow sperm to swim out into the surrounding medium. The aspiration method collects sperm directly from incised tissue using a capillary tube. Homogenization methods mechanically disrupt epididymal tissue to release sperm (Amann, 1986; Seed et al., 1996).
In species where semen can be collected, such as humans, dogs, and rabbits, sperm count can be evaluated from ejaculated semen samples (Seed et al., 1996).
The resulting sperm suspension is counted manually or by automated methods. Manual counting using a hemacytometer and phase-contrast microscopy is a widely used and accepted method for determining sperm count (Amann, 1986; Seed et al., 1996; Strader et al., 1996). Sperm counting with a hemacytometer, specifically the improved Neubauer hemacytometer, is considered the gold standard and is extensively described in the WHO laboratory manual for the examination and processing of human semen (World Health Organization, 2021). Hemacytometer counts are used for calibrating other automated techniques (Kuster, 2005; Prathalingam et al., 2006).
Automated methods include Computer-Assisted Sperm Analysis (CASA), in which a video camera attached to a microscope captures images or videos that are analyzed by specialized software (Akal, 2023). The CASA system objectively estimates sperm concentration and related sperm parameters. CASA-derived sperm counts have demonstrated strong agreement with hemacytometer-based methods while improving analytical efficiency (Dearing et al., 2014; Lammers et al., 2014; Strader et al., 1996). However, CASA systems have been reported to overestimate sperm count at lower concentrations due to misclassification of debris as sperm (Dearing et al., 2014).
Flow cytometry-based approaches have also been developed for counting sperm and assessing sperm membrane integrity. Sperm from zebrafish testis were stained with SYBR-14, a membrane-permeable nucleic acid dye, and propidium iodide, a DNA dye that can only permeate damaged cell membranes. Fluorescence filters were used to detect stained cells, and forward scatter (FSC) and side scatter (SSC) were used to differentiate sperm from debris. Resulting sperm counts were comparable to those obtained from using a hemacytometer (Yang et al., 2016).

Taxonomic applicability:
This KE is plausibly applicable to all male animals that produce sperm through spermatogenesis.

References:
Akal, E. (2023). Evaluation of sperm counting accuracy on computer-assisted sperm analysis with GoldCyto® slides and glass slides. Frontiers in Veterinary Science, 10, 1283128. https://doi.org/10.3389/fvets.2023.1283128
Amann, R. P. (1981). A Critical Review of Methods for Evaluation of Spermatogenesis from Seminal Characteristics. Journal of Andrology, 2(1), 37–58. https://doi.org/10.1002/j.1939-4640.1981.tb00595.x
Amann, R. P. (1986). Detection of alterations in testicular and epididymal function in laboratory animals. Environmental Health Perspectives, 70, 149–158. https://doi.org/10.1289/ehp.8670149
Blazak, W. F., Ernst, T. L., & Stewart, B. E. (1985). Potential indicators of reproductive toxicity: Testicular sperm production and epididymal sperm number, transit time, and motility in Fischer 344 rats. Fundamental and Applied Toxicology, 5(6, Part 1), 1097–1103. https://doi.org/10.1016/0272-0590(85)90145-9
Chapin, R. E., Filler, R. S., Gulati, D., Heindel, J. J., Katz, D. F., Mebus, C. A., Obasaju, F., Perreault, S. D., Russell, S. R., & Schrader, S. (1992). Methods for assessing rat sperm motility. Reproductive Toxicology, 6(3), 267–273. https://doi.org/10.1016/0890-6238(92)90183-t
Creasy, D. M., & Chapin, R. E. (2013). Male Reproductive System. In Haschek and Rousseaux’s Handbook of Toxicologic Pathology (pp. 2493–2598). Academic Press. https://doi.org/10.1016/B978-0-12-415759-0.00059-5
Dearing, C. G., Kilburn, S., & Lindsay, K. S. (2014). Validation of the sperm class analyser CASA system for sperm counting in a busy diagnostic semen analysis laboratory. Human Fertility, 17(1), 37–44. https://doi.org/10.3109/14647273.2013.865843
de Rooij, D. G. (2017). The nature and dynamics of spermatogonial stem cells. Development, 144(17), 3022–3030. https://doi.org/10.1242/dev.146571
Kuster, C. (2005). Sperm concentration determination between hemacytometric and CASA systems: Why they can be different. Theriogenology, Proceedings of the 2005 Annual Conference of the Society for Theriogenology, 64(3), 614–617. https://doi.org/10.1016/j.theriogenology.2005.05.047
Lammers, J., Splingart, C., Barrière, P., Jean, M., & Fréour, T. (2014). Double-blind prospective study comparing two automated sperm analyzers versus manual semen assessment. Journal of Assisted Reproduction and Genetics, 31(1), 35–43. https://doi.org/10.1007/s10815-013-0139-2
M. L. Meistrich. (1989). Evaluation of Reproductive Toxicity by Testicular Sperm Head Counts. 8(3), 551–567. https://doi.org/10.3109/10915818909014538
Mangelsdorf, I., Buschmann, J., & Orthen, B. (2003). Some aspects relating to the evaluation of the effects of chemicals on male fertility. Regulatory Toxicology and Pharmacology, 37(3), 356–369. https://doi.org/10.1016/S0273-2300(03)00026-6
OECD. (2001). Test No. 416: Two-Generation Reproduction Toxicity. OECD. https://doi.org/10.1787/9789264070868-en
OECD. (2025). Test No. 443: Extended One-Generation Reproductive Toxicity Study. OECD Publishing. https://doi.org/10.1787/9789264185371-en
Prathalingam, N. S., Holt, W. W., Revell, S. G., Jones, S., & Watson, P. F. (2006). The Precision and Accuracy of Six Different Methods to Determine Sperm Concentration. Journal of Andrology, 27(2), 257–262. https://doi.org/10.2164/jandrol.05112
Seed, J., Chapin, R. E., Clegg, E. D., Dostal, L. A., Foote, R. H., Hurtt, M. E., Klinefelter, G. R., Makris, S. L., Perreault, S. D., Schrader, S., Seyler, D., Sprando, R., Treinen, K. A., Veeramachaneni, D. N. R., & Wise, L. D. (1996). Methods for assessing sperm motility, morphology, and counts in the rat, rabbit, and dog: A consensus report. Reproductive Toxicology, 10(3), 237–244. https://doi.org/10.1016/0890-6238(96)00028-7
Sharma, R., & Agarwal, A. (2011). Spermatogenesis: An Overview. In A. Zini & A. Agarwal (Eds.), Sperm Chromatin: Biological and Clinical Applications in Male Infertility and Assisted Reproduction (pp. 19–44). Springer. https://doi.org/10.1007/978-1-4419-6857-9_2
Slott, V. L., Suarez, J. D., & Perreault, S. D. (1991). Rat sperm motility analysis: Methodologic considerations. Reproductive Toxicology, 5(5), 449–458. https://doi.org/10.1016/0890-6238(91)90009-5
Strader, L. F., Linder, R. E., & Perreault, S. D. (1996). Comparison of rat epididymal sperm counts by IVOS HTM-IDENT and hemacytometer. Reproductive Toxicology, 10(6), 529–533. https://doi.org/10.1016/S0890-6238(96)00140-2
World Health Organization. (2021). WHO Laboratory Manual for the Examination and Processing of Human Semen (6th ed). WHO Press.
Yang, H., Daly, J., & Tiersch, T. R. (2016). Determination of Sperm Concentration Using Flow Cytometry with Simultaneous Analysis of Sperm Plasma Membrane Integrity in Zebrafish Danio rerio. Cytometry. Part A : The Journal of the International Society for Analytical Cytology, 89(4), 350–356. https://doi.org/10.1002/cyto.a.22796